RET+GFRA1
Organism: Homo sapiens

Ligands in cell-cell communication lists:
1. ARTN (Artemin): listed by CellPhoneDB v5, ICELLNET v2; Signaling by RET receptors; ligand-receptor; Growth factor: GDNF family; PMID 9883723
2. GDNF (Glial cell line-derived neurotrophic factor): listed by CellPhoneDB v5, ICELLNET v2; ligand-receptor; Growth factor: GDNF family; PMID 25242331
3. NRTN (Neurturin): listed by ICELLNET v2; Growth factor: GDNF family; PMID 9182803, 9192684